Enzyme: L-lysine oxidase
EC 1.4.3.14
Class: Oxidoreductases > Acting on the CH-NH2 group of donors > With oxygen as acceptor
Systematic name: L-lysine:oxygen 2-oxidoreductase (deaminating)
Also called: L-lysine alpha-oxidase; L-lysyl-alpha-oxidase

## Reaction
L-lysine + O2 + H2O = 6-amino-2-oxohexanoate + NH3 + H2O2

## Reactions in KEGG
L-Lysine + Oxygen + H2O <=> 6-Amino-2-oxohexanoate + Ammonia + Hydrogen peroxide (R00447)

## Substrates
L-lysine; O2; H2O

## Products
6-amino-2-oxohexanoate; NH3; H2O2

## Pathways
Lysine degradation (map00310)
Tropane, piperidine and pyridine alkaloid biosynthesis (map00960)
Metabolic pathways (map01100)

## Comment
Also acts, more slowly, on L-ornithine, L-phenylalanine, L-arginine and L-histidine.

## History
EC 1.4.3.14 created 1981

## References
Kusakabe H et al. A new antitumor enzyme, L-lysine alpha-oxidase from Trichoderma viride. Purification and enzymological properties. J Biol Chem 255:976-81 (1980) PMID:6101334
Lukasheva EV and Berezov TT. L-Lysine alpha-oxidase: physicochemical and biological properties. Biochemistry (Mosc) 67:1152-8 (2002) PMID:12460113
